Lipoprotein biosynthesis (signal peptide cleavage) in Streptococcus pyogenes serotype M3 (strain SSI-1)

Class: Protein modification

Member: Lipoprotein signal peptidase, gene lspA (SPs1298), UniProt P0DC21, EC 3.4.23.36
  Release of signal peptides from bacterial membrane prolipoproteins. Hydrolyzes -Xaa-Yaa-Zaa-|-(S,diacylglyceryl)Cys-, in which Xaa is hydrophobic (preferably Leu), and Yaa (Ala or Ser) and Zaa (Gly or Ala) have small, neutral side chains.
  Location: Cell membrane; Multi-pass membrane protein
  Function: This protein specifically catalyzes the removal of signal peptides from prolipoproteins.
  Evidence for the pathway: by sequence model
